D-threitol degradation: steps and enzymes across species

Class: Carbohydrate metabolism. Curated in 1 organisms.

Members:
- D-erythrulose-4-phosphate isomerase 1 (EC 5.3.1.34), 1 protein: D-erythrulose 4-phosphate = D-erythrose 4-phosphate
- D-erythrulose-4-phosphate isomerase 2 (EC 5.3.1.34), 1 protein: D-erythrulose 4-phosphate = D-erythrose 4-phosphate
- D-erythrulose kinase (EC 2.7.1.210), 1 protein: D-erythrulose + ATP = D-erythrulose 4-phosphate + ADP + H(+)
- D-threitol dehydrogenase (EC 1.1.1.403), 1 protein: D-threitol + NAD(+) = D-erythrulose + NADH + H(+)
